# PCDHB1
Organism: Homo sapiens
Protein name: Protocadherin beta-1

Ligands in cell-cell communication lists:
- PCDHB1 (Protocadherin beta-1): listed by CellChatDB v2, ConnectomeDB2025; PCDH signalling; cell-cell contact; inferred from the human pair; PMID 35253643, 32694982, 25171406